Pathway figure: Schematic representation of the main glucose transport system, central carbon metabolism (CCM) (glycolysis and pentose phosphate pathways), their interconnection with SA pathway and final aromatic amino acids pathway in E
Paper: Shikimic Acid Production in Escherichia coli: From Classical Metabolic Engineering Strategies to Omics Applied to Improve Its Production. Juan Andrés Martínez, et al. Front Bioeng Biotechnol. 2015;3:145. PMC4585142, Figure 1
Text mining of the figure suggests these Homo sapiens genes: CIT, THADA, PTS, TCFL5, PAEP

Caption: Schematic representation of the main glucose transport system, central carbon metabolism (CCM) (glycolysis and pentose phosphate pathways), their interconnection with SA pathway and final aromatic amino acids pathway in E. coli. PTS, phosphotransferase:PEP:glucose system. CCM key intermediates and protein encoding genes: TCA, tricarboxylic acid pathway; E4P, erythrose-4-P; PGNL, 6-phospho d-glucono-1,5-lactone; PEP, phosphoenolpyruvate; PYR, pyruvate; ACoA, acetyl-CoA; CIT, citrate; OAA, oxaloacetate; zwf, glucose 6-phosphate-1-dehydrogenase; tktA, transketolase I; pykA, pykF, pyruvate kinase II and pyruvate kinase I, respectively; lpdA, aceE, and aceF, coding for PYR dehydrogenase subunits; gltA, citrate synthase; pck, PEP carboxykinase; ppc PEP carboxylase; ppsA, PEP synthetase. SA pathway intermediates and genes: DAHP, 3-deoxy-d-arabino-heptulosonate-7-phosphate; DHQ, 3-dehydroquinate; DHS, 3-dehydroshikimate; SA, shikimic acid; S3, SHK-3-phosphate; EPSP, 5-enolpyruvyl-shikimate 3-phosphate; CHA, chorismate; aroF, aroG, aroH, DAHP synthase AroF, AroG and AroH, respectively; aroB, DHQ synthase; aroD, DHQ dehydratase; aroE and ydiB, SHK dehydrogenase and SHK dehydrogenase/quinate dehydrogenase, respectively; aroA, 3-phosphoshikimate-1-carboxyvinyltransferase; aroC, CHA synthase. Terminal aromatic amino acids products: l-TRP, l-tryptophan; l-PHE, l-phenylalanine; l-TYR, l-tyrosine. Continuous arrows indicate single enzymatic reactions; dashed arrows show several enzymatic reactions; dashed-dotted arrows (blue) show repression of DAHPS isoenzymes allosteric regulatory circuits. Adapted from Keseler et al. () and Rodriguez et al. ().
